Transport in Caenorhabditis elegans (part 2 of 2)
Subsystem of Yilmaz2016 - Genome scale metabolic model - Caenorhabditis elegans (iCEL1273) (BioModels MODEL1604210000), a genome-scale metabolic model of Caenorhabditis elegans. It holds 442 reactions and 15 genes.

226. dGDP and dATP transport (TCM0218)
   dATP [cytosol] + dGDP [mitochondria] -> dATP [mitochondria] + dGDP [cytosol]
   Genes: ND

227. dUDP and dGDP transport (TCM0114)
   dGDP [cytosol] + dUDP [mitochondria] -> dGDP [mitochondria] + dUDP [cytosol]
   Genes: ND

228. dUDP and ADP transport (TCM0087)
   ADP [mitochondria] + dUDP [cytosol] -> ADP [cytosol] + dUDP [mitochondria]
   Genes: ND

229. dUDP and dATP transport (TCM0199)
   dATP [cytosol] + dUDP [mitochondria] -> dATP [mitochondria] + dUDP [cytosol]
   Genes: ND

230. dUDP and ATP transport (TCM0187)
   ATP [mitochondria] + dUDP [cytosol] -> ATP [cytosol] + dUDP [mitochondria]
   Genes: ND

231. dUDP and dGTP transport (TCM0200)
   dGTP [cytosol] + dUDP [mitochondria] -> dGTP [mitochondria] + dUDP [cytosol]
   Genes: ND

232. dUDP and dADP transport (TCM0175)
   dADP [mitochondria] + dUDP [cytosol] -> dADP [cytosol] + dUDP [mitochondria]
   Genes: ND

233. dADP and ATP transport (TCM0079)
   ATP [mitochondria] + dADP [cytosol] -> ATP [cytosol] + dADP [mitochondria]
   Genes: ND

234. dUTP and dADP transport (TCM0097)
   dADP [mitochondria] + dUTP [cytosol] -> dADP [cytosol] + dUTP [mitochondria]
   Genes: ND

235. dUDP and dADP transport (TCM0101)
   dADP [cytosol] + dUDP [mitochondria] -> dADP [mitochondria] + dUDP [cytosol]
   Genes: ND

236. dUDP and dGDP transport (TCM0076)
   dGDP [mitochondria] + dUDP [cytosol] -> dGDP [cytosol] + dUDP [mitochondria]
   Genes: ND

237. dTDP and dGDP transport (TCM0172)
   dGDP [cytosol] + dTDP [mitochondria] -> dGDP [mitochondria] + dTDP [cytosol]
   Genes: ND

238. dTDP and dGDP transport (TCM0105)
   dGDP [mitochondria] + dTDP [cytosol] -> dGDP [cytosol] + dTDP [mitochondria]
   Genes: ND

239. dTDP and dTTP transport (TCM0160)
   dTDP [mitochondria] + dTTP [cytosol] -> dTDP [cytosol] + dTTP [mitochondria]
   Genes: ND

240. dTDP and dGTP transport (TCM0070)
   dGTP [cytosol] + dTDP [mitochondria] -> dGTP [mitochondria] + dTDP [cytosol]
   Genes: ND

241. dGDP and dGTP transport (TCM0098)
   dGDP [mitochondria] + dGTP [cytosol] -> dGDP [cytosol] + dGTP [mitochondria]
   Genes: ND

242. dGDP and dCDP transport (TCM0083)
   dCDP [cytosol] + dGDP [mitochondria] -> dCDP [mitochondria] + dGDP [cytosol]
   Genes: ND

243. dTTP and dCDP transport (TCM0153)
   dCDP [mitochondria] + dTTP [cytosol] -> dCDP [cytosol] + dTTP [mitochondria]
   Genes: ND

244. ADP and dCDP transport (TCM0161)
   ADP [mitochondria] + dCDP [cytosol] -> ADP [cytosol] + dCDP [mitochondria]
   Genes: ND

245. dUTP and dCDP transport (TCM0150)
   dCDP [mitochondria] + dUTP [cytosol] -> dCDP [cytosol] + dUTP [mitochondria]
   Genes: ND

246. dGTP and dCDP transport (TCM0127)
   dCDP [mitochondria] + dGTP [cytosol] -> dCDP [cytosol] + dGTP [mitochondria]
   Genes: ND

247. dATP and dCDP transport (TCM0220)
   dATP [cytosol] + dCDP [mitochondria] -> dATP [mitochondria] + dCDP [cytosol]
   Genes: ND

248. dCDP and dCTP transport (TCM0184)
   dCDP [mitochondria] + dCTP [cytosol] -> dCDP [cytosol] + dCTP [mitochondria]
   Genes: ND

249. dGDP and dCTP transport (TCM0188)
   dCTP [cytosol] + dGDP [mitochondria] -> dCTP [mitochondria] + dGDP [cytosol]
   Genes: ND

250. dUTP and dGDP transport (TCM0221)
   dGDP [mitochondria] + dUTP [cytosol] -> dGDP [cytosol] + dUTP [mitochondria]
   Genes: ND

251. dUDP and dUTP transport (TCM0154)
   dUDP [mitochondria] + dUTP [cytosol] -> dUDP [cytosol] + dUTP [mitochondria]
   Genes: ND

252. dUDP and dCTP transport (TCM0137)
   dCTP [cytosol] + dUDP [mitochondria] -> dCTP [mitochondria] + dUDP [cytosol]
   Genes: ND

253. dTTP and dUDP transport (TCM0131)
   dTTP [cytosol] + dUDP [mitochondria] -> dTTP [mitochondria] + dUDP [cytosol]
   Genes: ND

254. dGTP and dADP transport (TCM0204)
   dADP [mitochondria] + dGTP [cytosol] -> dADP [cytosol] + dGTP [mitochondria]
   Genes: ND

255. dTTP and dADP transport (TCM0167)
   dADP [mitochondria] + dTTP [cytosol] -> dADP [cytosol] + dTTP [mitochondria]
   Genes: ND

256. dADP and dATP transport (TCM0130)
   dADP [mitochondria] + dATP [cytosol] -> dADP [cytosol] + dATP [mitochondria]
   Genes: ND

257. dTTP and ATP transport (TCM0080)
   ATP [mitochondria] + dTTP [cytosol] -> ATP [cytosol] + dTTP [mitochondria]
   Genes: ND

258. Sucrose transport (TCE1156)
   Sucrose [extracellular] -> Sucrose [cytosol]
   Genes: ND

259. NMN transport (TCE1158)
   NMN [extracellular] -> NMN [cytosol]
   Genes: ND

260. NMN transport (TCM1072)
   NMN [cytosol] <-> NMN [mitochondria]
   Genes: ND

261. Superoxide anion transport (TCM0158)
   Superoxide anion [cytosol] <-> Superoxide anion [mitochondria]
   Genes: ND

262. Inosine transport (TCE0605)
   Inosine [extracellular] <-> Inosine [cytosol]
   Genes: ND

263. Inosine transport (TCM0129)
   Inosine [cytosol] <-> Inosine [mitochondria]
   Genes: ND

264. globoside  transport (TCE0768)
   globoside [cytosol] <-> globoside [extracellular]
   Genes: ND

265. 5-Hydroxy-L-tryptophan transport (TCE0600)
   3 5-Hydroxy-L-tryptophan [cytosol] + 2 ATP [cytosol] + 2 H2O [cytosol] -> 3 5-Hydroxy-L-tryptophan [extracellular] + 2 ADP [cytosol] + 2 H+ [cytosol] + 2 Phosphate [cytosol]
   Genes: ND

266. Nicotinamide transport (TCE0766)
   Nicotinamide [extracellular] -> Nicotinamide [cytosol]
   Genes: ND

267. dUTP and ATP transport (TCM0126)
   ATP [mitochondria] + dUTP [cytosol] -> ATP [cytosol] + dUTP [mitochondria]
   Genes: ND

268. pentaglutamyl folate (THF) transport (TCM0084)
   pentaglutamyl folate (THF) [mitochondria] -> pentaglutamyl folate (THF) [cytosol]
   Genes: ND

269. Maltose transport (TCE0332)
   Maltose [extracellular] <-> Maltose [cytosol]
   Genes: ND

270. L-Arginine transport (TCE1208)
   L-Arginine [extracellular] <-> L-Arginine [cytosol]
   Genes: ND

271. L-Arginine transport (TCM0094)
   L-Arginine [cytosol] <-> L-Arginine [mitochondria]
   Genes: ND

272. D-Galactose transport (TCE0338)
   D-Galactose [extracellular] <-> D-Galactose [cytosol]
   Genes: ND

273. Glycolaldehyde transport (TCE1204)
   Glycolaldehyde [extracellular] <-> Glycolaldehyde [cytosol]
   Genes: ND

274. Glycolaldehyde transport (TCM1062)
   Glycolaldehyde [cytosol] <-> Glycolaldehyde [mitochondria]
   Genes: ND

275. D-Glucosamine 6-phosphate transport (TCE1206)
   D-Glucosamine 6-phosphate [extracellular] <-> D-Glucosamine 6-phosphate [cytosol]
   Genes: ND

276. Cytidine transport (TCE0784)
   Cytidine [extracellular] <-> Cytidine [cytosol]
   Genes: ND

277. Cytidine transport (TCM0173)
   Cytidine [cytosol] <-> Cytidine [mitochondria]
   Genes: ND

278. Norepinephrine transport (TCE0781)
   Norepinephrine [extracellular] <-> Norepinephrine [cytosol]
   Genes: ND

279. Deoxyguanosine transport (TCE0788)
   Deoxyguanosine [extracellular] <-> Deoxyguanosine [cytosol]
   Genes: ND

280. Deoxyguanosine transport (TCM0168)
   Deoxyguanosine [cytosol] <-> Deoxyguanosine [mitochondria]
   Genes: ND

281. L-Aspartate transport (TCE1117)
   L-Aspartate [extracellular] <-> L-Aspartate [cytosol]
   Genes: ND

282. L-Aspartate transport (TCM1097)
   L-Aspartate [cytosol] <-> L-Aspartate [mitochondria]
   Genes: ND

283. L-Aspartate and 3-Sulfino-L-alanine transport (TCM0075)
   3-Sulfino-L-alanine [mitochondria] + L-Aspartate [cytosol] <-> 3-Sulfino-L-alanine [cytosol] + L-Aspartate [mitochondria]
   Genes: ND

284. Sodium and Selenate transport (TCE0346)
   3 Sodium [extracellular] + Selenate [extracellular] <-> 3 Sodium [cytosol] + Selenate [cytosol]
   Genes: ND

285. Thymidine transport (TCE0345)
   Thymidine [extracellular] -> Thymidine [cytosol]
   Genes: ND

286. Thymidine transport (TCM0213)
   Thymidine [cytosol] <-> Thymidine [mitochondria]
   Genes: ND

287. tetradecanoate (n-C14:0) transport (TCE1296)
   tetradecanoate (n-C14:0) [extracellular] -> tetradecanoate (n-C14:0) [cytosol]
   Genes: ND

288. L-Alanine transport (TCE1297)
   L-Alanine [extracellular] <-> L-Alanine [cytosol]
   Genes: ND

289. alanine transport into mitochondria (TCM5030)
   L-Alanine [cytosol] -> L-Alanine [mitochondria]
   Genes: ND

290. D-Mannose transport (TCE0424)
   D-Mannose [extracellular] <-> D-Mannose [cytosol]
   Genes: ND

291. Phosphate transport (TCM1292)
   Phosphate [cytosol] <-> Phosphate [mitochondria]
   Genes: ND

292. L-Tyrosine transport (TCE0521)
   L-Tyrosine [extracellular] <-> L-Tyrosine [cytosol]
   Genes: ND

293. L-Tyrosine transport (TCM1082)
   L-Tyrosine [cytosol] <-> L-Tyrosine [mitochondria]
   Genes: ND

294. 2-Hydroxybutyrate transport (TCE0644)
   2-Hydroxybutyrate [extracellular] <-> 2-Hydroxybutyrate [cytosol]
   Genes: ND

295. Indole-3-acetate transport (TCM1061)
   Indole-3-acetate [cytosol] <-> Indole-3-acetate [mitochondria]
   Genes: ND

296. Indole-3-acetaldehyde transport (TCM1063)
   Indole-3-acetaldehyde [cytosol] <-> Indole-3-acetaldehyde [mitochondria]
   Genes: ND

297. 5,10-Methylenetetrahydrofolate transport (TCM1069)
   5,10-Methylenetetrahydrofolate [cytosol] <-> 5,10-Methylenetetrahydrofolate [mitochondria]
   Genes: ND

298. Thiocyanate transport (TCM0162)
   Thiocyanate [mitochondria] -> Thiocyanate [cytosol]
   Genes: ND

299. Thiocyanate transport (TCE0487)
   Thiocyanate [cytosol] -> Thiocyanate [extracellular]
   Genes: ND

300. ADP and dCTP transport (TCM0165)
   ADP [mitochondria] + dCTP [cytosol] -> ADP [cytosol] + dCTP [mitochondria]
   Genes: ND

301. L-Cysteine transport (TCE0735)
   L-Cysteine [extracellular] <-> L-Cysteine [cytosol]
   Genes: ND

302. cysteine transport to mitochondria (TCM5027)
   L-Cysteine [cytosol] -> L-Cysteine [mitochondria]
   Genes: ND

303. Deoxyadenosine transport (TCE0732)
   Deoxyadenosine [extracellular] <-> Deoxyadenosine [cytosol]
   Genes: ND

304. ADPribose transport (TCE0739)
   ADPribose [extracellular] -> ADPribose [cytosol]
   Genes: ND

305. ATP and dCTP transport (TCM0149)
   ATP [mitochondria] + dCTP [cytosol] -> ATP [cytosol] + dCTP [mitochondria]
   Genes: ND

306. Peptidyl-L-lysine transport (TCE0825)
   Peptidyl-L-lysine [extracellular] <-> Peptidyl-L-lysine [cytosol]
   Genes: ND

307. Histone-L-Lysine transport (TCE2003)
   Histone-L-Lysine [extracellular] <-> Histone-L-Lysine [cytosol]
   Genes: ND

308. S-Adenosyl-L-homocysteine transport (TCM1091)
   S-Adenosyl-L-homocysteine [cytosol] <-> S-Adenosyl-L-homocysteine [mitochondria]
   Genes: ND

309. O-Acetylcarnitine and L-Carnitine transport (TCM1096)
   O-Acetylcarnitine [cytosol] + L-Carnitine [mitochondria] -> O-Acetylcarnitine [mitochondria] + L-Carnitine [cytosol]
   Genes: ND

310. (S)-3-Methyl-2-oxopentanoate transport (TCM1098)
   (S)-3-Methyl-2-oxopentanoate [cytosol] <-> (S)-3-Methyl-2-oxopentanoate [mitochondria]
   Genes: ND

311. Ceramide 1-phosphate transport (TCE0460)
   Ceramide 1-phosphate [cytosol] <-> Ceramide 1-phosphate [extracellular]
   Genes: ND

312. Histamine transport (TCE0464)
   Histamine [extracellular] <-> Histamine [cytosol]
   Genes: ND

313. 3alpha,7alpha,12alpha-Trihydroxy-5beta-cholestanoate transport (TCM1027)
   3alpha,7alpha,12alpha-Trihydroxy-5beta-cholestanoate [mitochondria] <-> 3alpha,7alpha,12alpha-Trihydroxy-5beta-cholestanoate [cytosol]
   Genes: ND

314. D-Xylose transport (TCE1298)
   D-Xylose [extracellular] <-> D-Xylose [cytosol]
   Genes: ND

315. Taurine and Sodium transport (TCE0417)
   2 Sodium [extracellular] + Taurine [extracellular] <-> 2 Sodium [cytosol] + Taurine [cytosol]
   Genes: ND

316. 3-Methylimidazoleacetic acid transport (TCE0416)
   3-Methylimidazoleacetic acid [cytosol] <-> 3-Methylimidazoleacetic acid [extracellular]
   Genes: ND

317. Serotonin transport (TCE0414)
   Serotonin [extracellular] <-> Serotonin [cytosol]
   Genes: ND

318. Oxidized glutathione transport (TCE1148)
   Oxidized glutathione [extracellular] -> Oxidized glutathione [cytosol]
   Genes: ND

319. S-Adenosyl-L-methionine transport (TCE1149)
   S-Adenosyl-L-methionine [extracellular] -> S-Adenosyl-L-methionine [cytosol]
   Genes: ND

320. S-Adenosyl-L-methionine transport (TCM1067)
   S-Adenosyl-L-methionine [cytosol] <-> S-Adenosyl-L-methionine [mitochondria]
   Genes: ND

321. Adenosine transport (TCE0779)
   Adenosine [extracellular] <-> Adenosine [cytosol]
   Genes: ND

322. Adenosine transport (TCM0185)
   Adenosine [cytosol] <-> Adenosine [mitochondria]
   Genes: ND

323. Pyruvate transport (TCE0674)
   Pyruvate [extracellular] <-> Pyruvate [cytosol]
   Genes: ND

324. Pyruvate transport (TCM1280)
   Pyruvate [cytosol] <-> Pyruvate [mitochondria]
   Genes: ND

325. Guanosine transport (TCE0772)
   Guanosine [extracellular] <-> Guanosine [cytosol]
   Genes: ND

326. Guanosine transport (TCM0197)
   Guanosine [cytosol] <-> Guanosine [mitochondria]
   Genes: ND

327. 7-alpha,27-Dihydroxycholesterol transport (TCE0777)
   7-alpha,27-Dihydroxycholesterol [cytosol] <-> 7-alpha,27-Dihydroxycholesterol [extracellular]
   Genes: ND

328. Adenine transport (TCE0333)
   Adenine [extracellular] <-> Adenine [cytosol]
   Genes: ND

329. Adenine transport (TCM1053)
   Adenine [cytosol] <-> Adenine [mitochondria]
   Genes: ND

330. 1-Methylnicotinamide transport (TCE0574)
   1-Methylnicotinamide [cytosol] + ATP [cytosol] + H2O [cytosol] -> 1-Methylnicotinamide [extracellular] + ADP [cytosol] + H+ [cytosol] + Phosphate [cytosol]
   Genes: ND

331. Vaccenic acid transport (TCE0576)
   Vaccenic acid [extracellular] <-> Vaccenic acid [cytosol]
   Genes: ND

332. 3,4-Dihydroxyphenylethyleneglycol transport (TCE0571)
   3,4-Dihydroxyphenylethyleneglycol [cytosol] <-> 3,4-Dihydroxyphenylethyleneglycol [extracellular]
   Genes: ND

333. Deoxyuridine transport (TCE0573)
   Deoxyuridine [extracellular] <-> Deoxyuridine [cytosol]
   Genes: ND

334. Formaldehyde transport (TCM0134)
   Formaldehyde [mitochondria] <-> Formaldehyde [cytosol]
   Genes: ND

335. Acetoacetate transport (TCE0706)
   Acetoacetate [extracellular] <-> Acetoacetate [cytosol]
   Genes: ND

336. Acetoacetate transport (TCM0072)
   Acetoacetate [cytosol] <-> Acetoacetate [mitochondria]
   Genes: ND

337. L-Asparagine transport (TCE1211)
   L-Asparagine [extracellular] <-> L-Asparagine [cytosol]
   Genes: ND

338. L-Asparagine transport (TCM1070)
   L-Asparagine [cytosol] <-> L-Asparagine [mitochondria]
   Genes: ND

339. L-Threonine transport (TCE1194)
   L-Threonine [extracellular] <-> L-Threonine [cytosol]
   Genes: ND

340. L-Threonine transport (TCM1089)
   L-Threonine [cytosol] <-> L-Threonine [mitochondria]
   Genes: ND

341. Spermine transport (TCE1192)
   Spermine [extracellular] -> Spermine [cytosol]
   Genes: ND

342. Glyoxylate transport (TCM0183)
   Glyoxylate [cytosol] <-> Glyoxylate [mitochondria]
   Genes: ND

343. taurocholic acid transport (TCE0795)
   taurocholic acid [extracellular] <-> taurocholic acid [cytosol]
   Genes: ND

344. D-Alanine transport (TCE0797)
   D-Alanine [extracellular] <-> D-Alanine [cytosol]
   Genes: ND

345. D-Ribose transport (TCE0392)
   D-Ribose [extracellular] <-> D-Ribose [cytosol]
   Genes: ND

346. D-Erythrose 4-phosphate transport (TCM1102)
   D-Erythrose 4-phosphate [cytosol] <-> D-Erythrose 4-phosphate [mitochondria]
   Genes: ND

347. CMP transport (TCM1101)
   CMP [cytosol] <-> CMP [mitochondria]
   Genes: ND

348. Oxaloacetate transport (TCM1107)
   Oxaloacetate [cytosol] <-> Oxaloacetate [mitochondria]
   Genes: ND

349. Dihydroneopterin transport (TCM1104)
   Dihydroneopterin [cytosol] <-> Dihydroneopterin [mitochondria]
   Genes: ND

350. 4-Hydroxy-2-oxoglutarate transport (TCM1109)
   4-Hydroxy-2-oxoglutarate [cytosol] <-> 4-Hydroxy-2-oxoglutarate [mitochondria]
   Genes: ND

351. Dopamine transport (TCE0395)
   Dopamine [extracellular] <-> Dopamine [cytosol]
   Genes: ND

352. retinoyl glucuronide transport (TCE0437)
   retinoyl glucuronide [cytosol] -> retinoyl glucuronide [extracellular]
   Genes: ND

353. arachidonic acid transport (TCE0352)
   arachidonic acid [extracellular] <-> arachidonic acid [cytosol]
   Genes: ND

354. Uridine transport (TCE0453)
   Uridine [extracellular] <-> Uridine [cytosol]
   Genes: ND

355. Uridine transport (TCM0189)
   Uridine [cytosol] <-> Uridine [mitochondria]
   Genes: ND

356. Pyridoxal transport (TCE0450)
   Pyridoxal [extracellular] <-> Pyridoxal [cytosol]
   Genes: ND

357. Sphingosine 1-phosphate transport (TCE0358)
   Sphingosine 1-phosphate [cytosol] <-> Sphingosine 1-phosphate [extracellular]
   Genes: ND

358. L-Arabinose transport (TCE1309)
   L-Arabinose [extracellular] <-> L-Arabinose [cytosol]
   Genes: ND

359. L-Leucine transport (TCE0531)
   L-Leucine [extracellular] <-> L-Leucine [cytosol]
   Genes: ND

360. L-Leucine transport (TCM0117)
   L-Leucine [cytosol] <-> L-Leucine [mitochondria]
   Genes: ND

361. 5-Methyltetrahydrofolate transport (TCE0533)
   5-Methyltetrahydrofolate [extracellular] <-> 5-Methyltetrahydrofolate [cytosol]
   Genes: ND

362. 5-Methyltetrahydrofolate transport (TCM1035)
   5-Methyltetrahydrofolate [cytosol] <-> 5-Methyltetrahydrofolate [mitochondria]
   Genes: ND

363. trans-4-Hydroxy-L-proline transport (TCM1078)
   trans-4-Hydroxy-L-proline [cytosol] <-> trans-4-Hydroxy-L-proline [mitochondria]
   Genes: ND

364. Spermidine transport (TCE1170)
   Spermidine [extracellular] -> Spermidine [cytosol]
   Genes: ND

365. Dihydroxyacetone phosphate transport (TCM1077)
   Dihydroxyacetone phosphate [mitochondria] -> Dihydroxyacetone phosphate [cytosol]
   Genes: ND

366. L-Arabinitol transport (TCE1179)
   L-Arabinitol [extracellular] <-> L-Arabinitol [cytosol]
   Genes: ND

367. 4-Methyl-2-oxopentanoate transport (TCM0170)
   4-Methyl-2-oxopentanoate [cytosol] -> 4-Methyl-2-oxopentanoate [mitochondria]
   Genes: ND

368. heptaglutamyl folate (THF) transport (TCM0174)
   heptaglutamyl folate (THF) [mitochondria] -> heptaglutamyl folate (THF) [cytosol]
   Genes: ND

369. Protoheme transport (TCM0176)
   Protoheme [mitochondria] <-> Protoheme [cytosol]
   Genes: ND

370. L-3-Amino-isobutanoate transport (TCM0177)
   L-3-Amino-isobutanoate [mitochondria] -> L-3-Amino-isobutanoate [cytosol]
   Genes: ND

371. L-3-Amino-isobutanoate transport (TCE0475)
   L-3-Amino-isobutanoate [cytosol] -> L-3-Amino-isobutanoate [extracellular]
   Genes: ND

372. cAMP transport (TCE0743)
   ATP [cytosol] + cAMP [cytosol] + H2O [cytosol] -> ADP [cytosol] + cAMP [extracellular] + H+ [cytosol] + Phosphate [cytosol]
   Genes: ND

373. Deoxyribose transport (TCE0745)
   Deoxyribose [extracellular] <-> Deoxyribose [cytosol]
   Genes: ND

374. Coenzyme A transport (TCM0077)
   Coenzyme A [cytosol] <-> Coenzyme A [mitochondria]
   Genes: ND

375. Acetylcholine transport (TCE0587)
   3 Acetylcholine [cytosol] + 2 ATP [cytosol] + 2 H2O [cytosol] -> 3 Acetylcholine [extracellular] + 2 ADP [cytosol] + 2 H+ [cytosol] + 2 Phosphate [cytosol]
   Genes: ND

376. sphingosylphosphorylcholine  transport (TCE0586)
   sphingosylphosphorylcholine [cytosol] <-> sphingosylphosphorylcholine [extracellular]
   Genes: ND

377. Superoxide anion transport (TCE0627)
   Superoxide anion [cytosol] <-> Superoxide anion [extracellular]
   Genes: ND

378. H2O transport (TCE1312)
   H2O [extracellular] <-> H2O [cytosol]
   Genes: ND

379. Acetate transport (TCE1311)
   Acetate [extracellular] <-> Acetate [cytosol]
   Genes: ND

380. Acetate transport (TCM0190)
   Acetate [cytosol] <-> Acetate [mitochondria]
   Genes: ND

381. CO2 transport (TCE1310)
   CO2 [extracellular] <-> CO2 [cytosol]
   Genes: ND

382. myo-Inositol transport (TCE0389)
   myo-Inositol [extracellular] <-> myo-Inositol [cytosol]
   Genes: ND

383. L-Ascorbate transport (TCE0694)
   L-Ascorbate [extracellular] <-> L-Ascorbate [cytosol]
   Genes: ND

384. beta-Alanine transport (TCE0697)
   3 beta-Alanine [cytosol] + ATP [cytosol] + H2O [cytosol] -> ADP [cytosol] + 3 beta-Alanine [extracellular] + H+ [cytosol] + Phosphate [cytosol]
   Genes: ND

385. Phosphatidylserine (bacteria) transport (TCE0699)
   ATP [cytosol] + H2O [cytosol] + Phosphatidylserine (bacteria) [extracellular] -> ADP [cytosol] + H+ [cytosol] + Phosphate [cytosol] + Phosphatidylserine (bacteria) [cytosol]
   Genes: ND

386. Phosphatidylserine (bacteria) transport (TCM0124)
   ATP [cytosol] + H2O [cytosol] + Phosphatidylserine (bacteria) [cytosol] -> ADP [cytosol] + H+ [cytosol] + Phosphate [cytosol] + Phosphatidylserine (bacteria) [mitochondria]
   Genes: ND

387. Phosphatidylserine (bacteria) transport (TCM2006)
   Phosphatidylserine (bacteria) [cytosol] <-> Phosphatidylserine (bacteria) [mitochondria]
   Genes: ND

388. Phosphatidylserine transport (TCE2005)
   ATP [cytosol] + H2O [cytosol] + Phosphatidylserine [extracellular] -> ADP [cytosol] + H+ [cytosol] + Phosphate [cytosol] + Phosphatidylserine [cytosol]
   Genes: ND

389. Phosphatidylserine transport (TCM2002)
   ATP [cytosol] + H2O [cytosol] + Phosphatidylserine [cytosol] -> ADP [cytosol] + H+ [cytosol] + Phosphate [cytosol] + Phosphatidylserine [mitochondria]
   Genes: ND

390. Phosphatidylserine transport (TCM1036)
   Phosphatidylserine [cytosol] <-> Phosphatidylserine [mitochondria]
   Genes: ND

391. 27-Hydroxycholesterol transport (TCM0316)
   27-Hydroxycholesterol [cytosol] <-> 27-Hydroxycholesterol [mitochondria]
   Genes: ND

392. 7alpha,12alpha-Dihydroxycholest-4-en-3-one transport (TCM0317)
   7alpha,12alpha-Dihydroxycholest-4-en-3-one [mitochondria] <-> 7alpha,12alpha-Dihydroxycholest-4-en-3-one [cytosol]
   Genes: ND

393. 4-Hydroxybenzoate transport (TCM1033)
   4-Hydroxybenzoate [cytosol] <-> 4-Hydroxybenzoate [mitochondria]
   Genes: ND

394. Ammonium transport (TCM1031)
   Ammonium [cytosol] <-> Ammonium [mitochondria]
   Genes: ND

395. 3-(4-Hydroxyphenyl)pyruvate transport (TCM1037)
   3-(4-Hydroxyphenyl)pyruvate [cytosol] <-> 3-(4-Hydroxyphenyl)pyruvate [mitochondria]
   Genes: ND

396. 3-Methyl-2-oxobutanoate transport (TCM1034)
   3-Methyl-2-oxobutanoate [cytosol] <-> 3-Methyl-2-oxobutanoate [mitochondria]
   Genes: ND

397. Pantetheine 4'-phosphate transport (TCM1039)
   Pantetheine 4'-phosphate [cytosol] <-> Pantetheine 4'-phosphate [mitochondria]
   Genes: ND

398. androsterone glucuronide transport (TCE0401)
   androsterone glucuronide [cytosol] + ATP [cytosol] + H2O [cytosol] -> ADP [cytosol] + androsterone glucuronide [extracellular] + H+ [cytosol] + Phosphate [cytosol]
   Genes: ND

399. Adenosine 3',5'-bisphosphate transport (TCE1133)
   Adenosine 3',5'-bisphosphate [extracellular] <-> Adenosine 3',5'-bisphosphate [cytosol]
   Genes: ND

400. Adenosine 3',5'-bisphosphate transport (TCM1095)
   Adenosine 3',5'-bisphosphate [cytosol] <-> Adenosine 3',5'-bisphosphate [mitochondria]
   Genes: ND

401. Mixed transport (TCE1132)
   ATP [cytosol] + H2O [cytosol] -> ADP [cytosol] + H+ [extracellular] + Phosphate [cytosol]
   Genes: ND

402. Melibiose transport (TCE1130)
   Melibiose [extracellular] -> Melibiose [cytosol]
   Genes: ND

403. L-Serine transport (TCE1137)
   L-Serine [extracellular] <-> L-Serine [cytosol]
   Genes: ND

404. L-Serine transport (TCM1085)
   L-Serine [cytosol] <-> L-Serine [mitochondria]
   Genes: ND

405. Methylglyoxal transport (TCE0660)
   Methylglyoxal [cytosol] -> Methylglyoxal [extracellular]
   Genes: ND

406. Sodium transport (TCE0662)
   Sodium [extracellular] <-> Sodium [cytosol]
   Genes: ND

407. Quinolinate transport (TCM1042)
   Quinolinate [cytosol] <-> Quinolinate [mitochondria]
   Genes: ND

408. L-Tryptophan transport (TCE0542)
   L-Tryptophan [extracellular] <-> L-Tryptophan [cytosol]
   Genes: ND

409. L-Tryptophan transport (TCM1051)
   L-Tryptophan [cytosol] <-> L-Tryptophan [mitochondria]
   Genes: ND

410. Hypoxanthine transport (TCE0544)
   Hypoxanthine [extracellular] <-> Hypoxanthine [cytosol]
   Genes: ND

411. Phosphatidylcholine transport (TCM0108)
   ATP [cytosol] + H2O [cytosol] + Phosphatidylcholine [mitochondria] -> ADP [cytosol] + H+ [cytosol] + Phosphatidylcholine [cytosol] + Phosphate [cytosol]
   Genes: ND

412. Phosphatidylcholine transport (TCE0560)
   ATP [cytosol] + H2O [cytosol] + Phosphatidylcholine [cytosol] <-> ADP [cytosol] + H+ [cytosol] + Phosphatidylcholine [extracellular] + Phosphate [cytosol]
   Genes: ND

413. 4-Aminobutanoate transport (TCE0719)
   4-Aminobutanoate [extracellular] <-> 4-Aminobutanoate [cytosol]
   Genes: ND

414. 4-Aminobutanoate transport (TCM1286)
   4-Aminobutanoate [cytosol] <-> 4-Aminobutanoate [mitochondria]
   Genes: ND

415. D-Lactate transport (TCE0716)
   D-Lactate [extracellular] <-> D-Lactate [cytosol]
   Genes: ND

416. D-Lactate transport (TCM1279)
   D-Lactate [cytosol] <-> D-Lactate [mitochondria]
   Genes: ND

417. 3,4-Dihydroxy-L-phenylalanine transport (TCE0710)
   3,4-Dihydroxy-L-phenylalanine [extracellular] <-> 3,4-Dihydroxy-L-phenylalanine [cytosol]
   Genes: ND

418. 4-Hydroxyphenylacetate transport (TCE0712)
   4-Hydroxyphenylacetate [cytosol] <-> 4-Hydroxyphenylacetate [extracellular]
   Genes: ND

419. Pyridoxamine transport (TCE0713)
   Pyridoxamine [extracellular] <-> Pyridoxamine [cytosol]
   Genes: ND

420. (S)-3-Hydroxybutanoate transport (TCE0670)
   (S)-3-Hydroxybutanoate [extracellular] <-> (S)-3-Hydroxybutanoate [cytosol]
   Genes: ND

421. (S)-3-Hydroxybutanoate transport (TCM0224)
   (S)-3-Hydroxybutanoate [cytosol] <-> (S)-3-Hydroxybutanoate [mitochondria]
   Genes: ND

422. Na+/K+ exchanging ATPase (TCE5019)
   ATP [cytosol] + H2O [cytosol] + 2 potassium [extracellular] + 3 Sodium [cytosol] -> ADP [cytosol] + H+ [cytosol] + 2 potassium [cytosol] + 3 Sodium [extracellular] + Phosphate [cytosol]
   Genes: (eat-6 or catp-4 or catp-3 or catp-2 or catp-1) and (nkb-1 or nkb-2 or nkb-3)

423. potassium and Sodium and D-Aspartate transport (TCE0750)
   D-Aspartate [extracellular] + potassium [cytosol] + 3 Sodium [extracellular] -> D-Aspartate [cytosol] + potassium [extracellular] + 3 Sodium [cytosol]
   Genes: ND

424. potassium transport (TCE1143)
   potassium [extracellular] <-> potassium [cytosol]
   Genes: ND

425. chloride uptake with hydroxide exchange (TCE5501)
   2 Chloride [extracellular] + hydroxide ion [cytosol] -> 2 Chloride [cytosol] + hydroxide ion [extracellular]
   Genes: ND

426. Sulfate and Chloride transport (TCE0611)
   Chloride [cytosol] + 2 Sulfate [extracellular] -> Chloride [extracellular] + 2 Sulfate [cytosol]
   Genes: ND

427. Bicarbonate and Chloride transport (TCE0602)
   Chloride [cytosol] + Bicarbonate [extracellular] <-> Chloride [extracellular] + Bicarbonate [cytosol]
   Genes: ND

428. Bilirubin beta-diglucuronide and Bicarbonate transport (TCE0658)
   Bilirubin beta-diglucuronide [extracellular] + Bicarbonate [cytosol] <-> Bilirubin beta-diglucuronide [cytosol] + Bicarbonate [extracellular]
   Genes: ND

429. Bicarbonate and Prostaglandin D2 transport (TCE0729)
   Bicarbonate [cytosol] + Prostaglandin D2 [extracellular] <-> Bicarbonate [extracellular] + Prostaglandin D2 [cytosol]
   Genes: ND

430. Bicarbonate and Cholate transport (TCE0785)
   Cholate [extracellular] + Bicarbonate [cytosol] <-> Cholate [cytosol] + Bicarbonate [extracellular]
   Genes: ND

431. Cholate transport (TCE0707)
   ATP [cytosol] + Cholate [cytosol] + H2O [cytosol] -> ADP [cytosol] + Cholate [extracellular] + H+ [cytosol] + Phosphate [cytosol]
   Genes: ND

432. Sodium and Cholate transport (TCE0399)
   Cholate [extracellular] + 2 Sodium [extracellular] -> Cholate [cytosol] + 2 Sodium [cytosol]
   Genes: ND

433. Bicarbonate and Bilirubin transport (TCE0536)
   Bilirubin [extracellular] + Bicarbonate [cytosol] <-> Bilirubin [cytosol] + Bicarbonate [extracellular]
   Genes: ND

434. Bicarbonate and Chloride transport (TCE0342)
   Chloride [extracellular] + 2 Bicarbonate [cytosol] -> Chloride [cytosol] + 2 Bicarbonate [extracellular]
   Genes: ND

435. Bicarbonate and Chloride transport (TCE0457)
   2 Chloride [extracellular] + Bicarbonate [cytosol] -> 2 Chloride [cytosol] + Bicarbonate [extracellular]
   Genes: ND

436. Iodide and Chloride transport (TCE0459)
   Chloride [extracellular] + 2 Iodide [cytosol] -> Chloride [cytosol] + 2 Iodide [extracellular]
   Genes: ND

437. iodide transport (TCE5502)
   Iodide [extracellular] <-> Iodide [cytosol]
   Genes: ND

438. 2-Oxobutanoate transport (mitochondria/cytosol) (TCM5058)
   2-Oxobutanoate [mitochondria] -> 2-Oxobutanoate [cytosol]
   Genes: ND

439. 2-Oxobutanoate transport (cytosol/mitochondria) (TCM5059)
   2-Oxobutanoate [cytosol] -> 2-Oxobutanoate [mitochondria]
   Genes: ND

440. cholesterol uptake (TCE5086)
   Cholesterol [extracellular] -> Cholesterol [cytosol]
   Genes: chup-1

441. Cholesterol transport (TCM0151)
   Cholesterol [cytosol] <-> Cholesterol [mitochondria]
   Genes: ND

442. Cholesterol transport (TCE0384)
   ATP [cytosol] + Cholesterol [cytosol] + H2O [cytosol] -> ADP [cytosol] + Cholesterol [extracellular] + H+ [cytosol] + Phosphate [cytosol]
   Genes: ND